MEA1 (male-enhanced antigen 1)
Signalling relations curated in SPIKE. Organism: Homo sapiens.

- Interacts with: AP2B1 (IP) [PMID 16189514]